Receptor: NTL9
Organism: Arabidopsis thaliana
Protein name: Protein NTM1-like 9

Ligands in cell-cell communication lists:
1. AT1G16950: listed by PlantPhoneDB; from IntAct
2. AT1G75880: listed by PlantPhoneDB; from IntAct
3. AT4G22212: listed by PlantPhoneDB; from IntAct
4. AT4G22214: listed by PlantPhoneDB; from IntAct
5. AT4G28780: listed by PlantPhoneDB; from STRING; from IntAct
6. IRX15-L (Protein IRX15-LIKE): listed by PlantPhoneDB; from IntAct; from BIOGRID
7. PDF1.2: listed by PlantPhoneDB; from IntAct; from BIOGRID
8. PDF1.3 (Defensin-like protein 14): listed by PlantPhoneDB; from IntAct; from BIOGRID